hslJ
Escherichia coli K-12 MG1655, RegulonDB 14.5

Location: 1441321-1441743, reverse strand
Promoter sequences: the transcription start is the capital letter

Genes in order:
1. hslJ (b1379): lipoprotein implicated in Novobiocin resistance

Transcription units:
- hslJ, from promoter hslJp (sigma70), start -37 from hslJ, sequence ctgcattccaggggagctgattcagataatccccaatgacctttcatcctctattcttaaAatagtcctgagtcagaaact; repressed by CysB-O-acetyl-L-serine. Weak evidence, PMID 23421615.
